Organism: Mus musculus

Receptors in cell-cell communication lists:
Itgb1 (Integrin beta-1): listed by Cain 2020, CellTalkDB, ConnectomeDB2025, NicheNet v1, OmniPath ligrecextra, Skelly 2018; inferred from the human pair; stimulation; PMID 11278916, 16413178
Rpsa (Small ribosomal subunit protein uS2): listed by Baccin 2020, Cain 2020, LIANA mouse consensus, NicheNet v1, OmniPath ligrecextra, Skelly 2018; ecm ligand; curators' verdict: correct; PMID 2970671, 11054877
Dag1 (Dystroglycan 1): listed by CellChatDB v2, ConnectomeDB2025, LIANA mouse consensus, NicheNet v1, OmniPath ligrecextra; LAMININ signalling; ecm-receptor; KEGG: mmu04512; predicted; stimulation; PMID 16709410, 27526028, 30530204, 7925941
Itga2 (Integrin alpha-2): listed by Cain 2020, CellTalkDB, ConnectomeDB2025, OmniPath ligrecextra, Skelly 2018; inferred from the human pair; stimulation; PMID 9688542, 9361014, 32196115
Itga7 (Integrin alpha-7): listed by Cain 2020, CellTalkDB, ConnectomeDB2025, NicheNet v1, Skelly 2018; inferred from the human pair; PMID 11278916, 16413178
Itgb4 (Integrin beta-4): listed by Cain 2020, CellTalkDB, ConnectomeDB2025, NicheNet v1, Skelly 2018; inferred from the human pair; predicted; PMID 9118224, 7721947
Itga1 (Integrin alpha-1): listed by Cain 2020, LIANA mouse consensus, OmniPath ligrecextra, Skelly 2018; stimulation; PMID 32196115
Itga6 (Integrin alpha-6): listed by Cain 2020, NicheNet v1, OmniPath ligrecextra, Skelly 2018; predicted; stimulation; PMID 32196115, 7721947
Itga3 (Integrin alpha-3): listed by Cain 2020, OmniPath ligrecextra, Skelly 2018; stimulation; PMID 32196115
Adgrg6 (Adhesion G protein-coupled receptor G6): listed by CellChatDB v2, ConnectomeDB2025; ADGRG signalling; cell-cell contact; PMID 31462748, 25695270
Cd44 (CD44 antigen): listed by CellChatDB v2, LIANA mouse consensus; LAMININ signalling; ecm-receptor; KEGG: mmu04512
Itga2+Itgb1: listed by CellChatDB v2, LIANA mouse consensus; LAMININ signalling; ecm-receptor; KEGG: mmu04512
Itga3+Itgb1: listed by CellChatDB v2, LIANA mouse consensus; LAMININ signalling; ecm-receptor; KEGG: mmu04512
Itga6+Itgb1: listed by CellChatDB v2, LIANA mouse consensus; LAMININ signalling; ecm-receptor; KEGG: mmu04512
Itga6+Itgb4: listed by CellChatDB v2, LIANA mouse consensus; LAMININ signalling; ecm-receptor; KEGG: mmu04512
Itga7+Itgb1: listed by CellChatDB v2, LIANA mouse consensus; LAMININ signalling; ecm-receptor; KEGG: mmu04512
Itga9+Itgb1: listed by CellChatDB v2, LIANA mouse consensus; LAMININ signalling; ecm-receptor; KEGG: mmu04512
Itgav+Itgb8: listed by CellChatDB v2, LIANA mouse consensus; LAMININ signalling; ecm-receptor; KEGG: mmu04512
Sv2a (Synaptic vesicle glycoprotein 2A): listed by CellChatDB v2, OmniPath ligrecextra; LAMININ signalling; ecm-receptor; KEGG: mmu04512; stimulation
Sv2b (Synaptic vesicle glycoprotein 2B): listed by CellChatDB v2, OmniPath ligrecextra; LAMININ signalling; ecm-receptor; KEGG: mmu04512; stimulation
Sv2c (Synaptic vesicle glycoprotein 2C): listed by CellChatDB v2, OmniPath ligrecextra; LAMININ signalling; ecm-receptor; KEGG: mmu04512; stimulation
A0A571BEJ4: listed by OmniPath ligrecextra; PMID 25695270, 31462748, 28968187
A2A864: listed by OmniPath ligrecextra; stimulation; PMID 32196115, 7721947
A2APM2: listed by OmniPath ligrecextra; stimulation
G3X9Q1: listed by OmniPath ligrecextra; stimulation; PMID 11278916
Itga1+Itgb1: listed by CellChatDB v2; LAMININ signalling; ecm-receptor; KEGG: mmu04512

Ligand: Lama2
Protein name: Laminin subunit alpha-2